MNXR134871: 10-methyl-trans-dodec-2-enoyl-ACP:NADP+ oxidoreductase (A-specific)

Reaction: NADP(+) + 10-methyl-dodecanoyl-ACP = NADPH + 10-methyl-trans-dodec-2-enoyl-ACP
Not balanced or not checked.
Compounds:
- NADP(+) (MNXM5; chebi:58349), C21H25N7O17P3, charge -3, SMILES NC(=O)C1=CC=C[N+]([C@@H]2O[C@H](COP(=O)([O-])OP(=O)([O-])OC[C@H]3O[C@@H](N4C=NC5=C4N=CN=C5N)[C@H](OP(=O)([O-])[O-])[C@@H]3O)[C@@H](O)[C@H]2O)=C1
- 10-methyl-dodecanoyl-ACP (MNXM8003; seedM:cpd11511)
- NADPH (MNXM738702; chebi:57783), C21H26N7O17P3, charge -4, SMILES NC(=O)C1=CN([C@@H]2O[C@H](COP(=O)([O-])OP(=O)([O-])OC[C@H]3O[C@@H](N4C=NC5=C4N=CN=C5N)[C@H](OP(=O)([O-])[O-])[C@@H]3O)[C@@H](O)[C@H]2O)C=CC1
- 10-methyl-trans-dodec-2-enoyl-ACP (MNXM8004; seedM:cpd11510)
EC numbers: 1.3.1.0

The same reaction in each source database:
- ModelSEED rxn05374 (10-methyl-trans-dodec-2-enoyl-ACP:NADP+ oxidoreductase (A-specific)): NADPH + H+ + 10-methyl-trans-dodec-2-enoyl-ACP = NADP + 10-methyl-dodecanoyl-ACP
